Organism: Homo sapiens

Regulation collected from pathway and interaction resources:
AR (Androgen receptor) regulates transcription of [this gene product] [HTRIdb; PMID 20610535]

Intercellular roles and location: ecm, extracellular, ligand, ligand regulator, secreted

Target: IGFBPL1
Identifier: Q8WX77
Protein name: Insulin-like growth factor-binding protein-like 1